MNXR113285: (2E,6E)-farnesyl-diphosphate diphosphate-lyase (cyclizing, alpha-guaiene-forming)

Reaction: diphosphate (MNXM11) + alpha-guaiene (MNXM737345) = (2E,6E)-farnesyl diphosphate (MNXM1363833)
Mass and charge balanced.
EC numbers: 4.2.3.87 (alpha-guaiene synthase)

The same reaction in each source database:
- KEGG R09887 ((2E,6E)-farnesyl-diphosphate diphosphate-lyase (cyclizing, alpha-guaiene-forming)): trans,trans-Farnesyl diphosphate <=> alpha-Guaiene + Diphosphate
- MetaCyc RXN-8556: (2E,6E)-farnesyl diphosphate => alpha-guaiene + diphosphate
- Rhea 31807: (2E,6E)-farnesyl diphosphate = alpha-guaiene + diphosphate
- ModelSEED rxn16725 ((2E,6E)-farnesyl-diphosphate diphosphate-lyase (cyclizing, alpha-guaiene-forming); (2Z,6E)-farnesyl-diphosphate diphosphate-lyase (cyclizing, alpha-guaiene-forming); PatTps177 (gene name); R09887; alpha-guaiene synthase): Farnesyldiphosphate = PPi + H+ + alpha-Guaiene
